Golgi Cisternae Pericentriolar Stack Reorganization

Organism: Homo sapiens
Source: Reactome R-HSA-162658; GO: Golgi inheritance (GO:0048313)

Parent pathway: Mitotic Prophase

The pericentriolar stacks of Golgi cisternae undergo extensive fragmentation and reorganization in mitosis.
In mammalian cells, Golgi apparatus consists of stacked cisternae that are connected by tubules to form a ribbon-like structure in the perinuclear region, in vicinity of the centrosome. Reorganization of the Golgi apparatus during cell division allows both daughter cells to inherit this organelle, and may play additional roles in the organization of the mitotic spindle.
First changes in the structure of the Golgi apparatus likely start in G2 and are subtle, involving unlinking of the Golgi ribbon into separate stacks. These changes are required for the entry of mammalian cells into mitosis (Sutterlin et al. 2002). This initial unlinking of the Golgi ribbon depends on GRASP proteins and on CTBP1 (BARS) protein, which induces the cleavage of the tubular membranes connecting the stacks (Hidalgo Carcedo et al. 2004, Colanzi et al. 2007), but the exact mechanism is not known. Activation of MEK1/2 also contributes to unlinking of the Golgi ribbon in G2 (Feinstein and Linstedt 2007).
From prophase to metaphase, Golgi cisternae undergo extensive fragmentation that is a consequence of unstacking of Golgi cisternae and cessation of transport through Golgi. At least three mitotic kinases, CDK1, PLK1 and MEK1, regulate these changes. CDK1 in complex with cyclin B phosphorylates GOLGA2 (GM130) and GORASP1 (GRASP65), constituents of a cis-Golgi membrane complex (Lowe et al. 1998, Preisinger et al. 2005). Phosphorylation of GOLGA2 prevents binding of USO1 (p115), a protein localizing to the membrane of ER (endoplasmic reticulum) to Golgi transport vesicles and cis-Golgi, thereby impairing fusion of these vesicles with cis-Golgi cisternae and stopping ER to Golgi transport (Lowe et al. 1998, Seeman et al. 2000, Moyer et al. 2001). Phosphorylation of GORASP1 by CDK1 enables further phosphorylation of GORASP1 by PLK1 (Sutterlin et al. 2001, Preisinger et al. 2005). Phosphorylation of GORASP1 by CDK1 and PLK1 impairs stacking of Golgi cisternae by interfering with formation of GORASP1 trans-oligomers that would normally link the Golgi cisternae together (Wang et al. 2003, Wang et al. 2005, Sengupta and Linstedt 2010).
In the median Golgi, GORASP2 (GRASP55), a protein that forms a complex with BLFZ1 (Golgin-45) and RAB2A GTPase and contributes to cisternae stacking and Golgi trafficking (Short et al. 2001), is also phosphorylated in mitosis. Phosphorylation of GORASP2 by MEK1/2-activated MAPK1 (ERK2) and/or MAPK3-3 (ERK1b in human, Erk1c in rat) contributes to Golgi unlinking in G2 and fragmentation of Golgi cisternae in mitotic prophase (Acharya et al. 1998, Jesch et al. 2001, Colanzi et al. 2003, Shaul and Seger 2006, Duran et al. 2008, Feinstein and Linstedt 2007, Feinstein and Linstedt 2008, Xiang and Wang 2010).
PMID: 12695496, 9458043, 18434598, 11408587, 20083603, 11447294, 15576368, 15678101, 17431394, 17182854, 12839990, 10679020, 16533948, 20937827, 9753325, 12015985, 11285137, 15232108, 11739401, 18385516

Steps in order:

1. Phosphorylation of GORASP1, GOLGA2 and RAB1A by CDK1:CCNB
GORASP1 (GRASP65) and GOLGA2 (GM130) form a complex on cis-Golgi membranes. RAB1A or RAB1B, small RAS GTP-ases, can also associate with this complex through interaction with GOLGA2 (Moyer et al. 2001, Weide et al. 2001). GOLGA2 provides a docking site for the USO1 (p115) homodimer (Nakamura et al. 1995, Seeman et al. 2000). RAB1 also participates in this interaction and facilitates it when in the GTP-bound state (Moyer et al. 2001). Binding of USO1 to GORASP1:GOLGA2:RAB1:GTP complex enables fusion of vesicles originating in the endoplasmic reticulum (ER) with cisternae of cis-Golgi.
In mitotic prophase, CDK1 (CDC2) in complex with either CCNB1 (cyclin B1) or CCNB2 (cyclin B2), as both CCNB1 and CCNB2 can localize to Golgi (Jackman et al. 1995, Draviam et al. 2001), phosphorylates GORASP1, GOLGA2 and RAB1 (Bailly et al. 1991, Lowe et al. 1998, Preisinger et al. 2005). Phosphorylation of GOLGA2 and RAB1 impairs their association with USO1, which inhibits thethering and subsequent fusion of ER-originating vesicles with cis-Golgi cisternae, resulting in cessation of ER to Golgi protein trafficking at the start of mitosis and increase in the number of Golgi trafficking vesicles at the expense of Golgi cisternae (Lowe et al. 1998, Seeman et al. 2000, Moyer et al. 2001, Diao et al. 2008).
Reaction: GRASP65:GM130:p115:RAB1:GTP [Golgi membrane] + 5 ATP [cytosol] -> USO1 homodimer [ER to Golgi transport vesicle membrane] + 5 ADP [cytosol] + p-T216,S274,S373-GRASP65:p-S37-GM130:p-RAB1:GTP [Golgi membrane]
Enzyme or catalyst: CCNB1,CCNB2:p-T161-CDK1 [cytosol], cyclin-dependent protein serine/threonine kinase activity (EC 2.7.11.22)
Where:
  GRASP65:GM130:p115:RAB1:GTP = complex of GOLGA2, USO1 homodimer, RAB1:GTP, GORASP1
  USO1 homodimer = complex of 2 USO1
  RAB1:GTP = complex of GTP, RAB1
  RAB1 = any of RAB1A, RAB1B
  p-T216,S274,S373-GRASP65:p-S37-GM130:p-RAB1:GTP = complex of p-S37-GOLGA2, p-RAB1:GTP, p-T216,S274,S373-GORASP1
  p-S37-GOLGA2: with O-phospho-L-serine at 37
  p-RAB1:GTP = complex of GTP, p-RAB1
  p-RAB1 = any of p-T195-RAB1A, p-T191-RAB1B
  p-T195-RAB1A: with O-phospho-L-threonine at 195
  p-T191-RAB1B: with O-phospho-L-threonine at 191
  p-T216,S274,S373-GORASP1: with O-phospho-L-threonine at 216, O-phospho-L-serine at 274, O-phospho-L-serine at 373
  CCNB1,CCNB2:p-T161-CDK1 = any of CCNB1:p-T161-CDK1, CCNB2:p-T161-CDK1
  CCNB1:p-T161-CDK1 = complex of CCNB1, p-T161-CDK1
  p-T161-CDK1: with O-phospho-L-threonine at 161
  CCNB2:p-T161-CDK1 = complex of CCNB2, p-T161-CDK1
PMID: 10679020, 7737117, 1902553, 18167358, 15678101, 9753325, 9150144, 11285137, 11306556, 11238451
Follows, from another pathway: Dephosphorylation of cytoplasmic Cyclin B1/B2:phospho-Cdc2 (Thr 14, Tyr 15) complexes by CDC25B (in Cyclin A/B1/B2 associated events during G2/M transition)
Followed by: step 2, step 4

2. Recruitment of PLK1 to phosphorylated GORASP1 (GRASP65)
Phosphorylation of GORASP1 (GRASP65) by cyclin B-associated CDK1 creates a docking site for PLK1. PLK1 is also able to bind to CDK1-phosphorylated RAB1, but not to CDK1-phosphorylated GOLGA2 (Preisinger et al. 2005).
Reaction: p-T210-PLK1 [cytosol] + p-T216,S274,S373-GRASP65:p-S37-GM130:p-RAB1:GTP [Golgi membrane] -> p-T216,S274,S373-GORASP1:p-S37-GOLGA2:p-RAB1:GTP:p-T210-PLK1 [Golgi membrane]
Where:
  p-T210-PLK1: with O-phospho-L-threonine at 210
  p-T216,S274,S373-GORASP1:p-S37-GOLGA2:p-RAB1:GTP:p-T210-PLK1 = complex of p-T210-PLK1, p-T216,S274,S373-GRASP65:p-S37-GM130:p-RAB1:GTP
PMID: 15678101
Follows, from another pathway: PLK1 phosphorylates BORA (in Regulation of PLK1 Activity at G2/M Transition)
Followed by: step 3

3. PLK1 phosphorylates GORASP1
CDK1-mediated phosphorylation of GORASP1 (GRASP65) enables GORASP1 to recruit PLK1 (Preisinger et al. 2005). PLK1 phosphorylates GORASP1 on serine residue S189 (Sengupta and Linstedt 2010). This serine residue is near the GORASP1 region involved in GORASP1 dimerization and oligomerization, a process underlying the stacking of cis-Golgi cisternae (Wang et al. 2003). The phosphorylation of S189 by PLK1 impairs Golgi cisternae stacking (tethering), contributing to Golgi unlinking and fragmentation in mitosis, probably by preventing formation of GORASP1 dimers and oligomers (Sutterlin et al. 2001, Sengupta and Linstedt, 2010). Two other potential phosphorylation sites that match PLK1 substrate consensus sequence exist in GORASP1, but their functional significance has not yet been examined (Sengupta and Linstedt, 2010).
Reaction: ATP [cytosol] + p-T216,S274,S373-GORASP1:p-S37-GOLGA2:p-RAB1:GTP:p-T210-PLK1 [Golgi membrane] -> p-T216,S189,S274,S373-GORASP1:p-S37-GOLGA2:p-RAB1:GTP:p-T210-PLK1 [Golgi membrane] + ADP [cytosol]
Enzyme or catalyst: p-T216,S274,S373-GORASP1:p-S37-GOLGA2:p-RAB1:GTP:p-T210-PLK1 [Golgi membrane], protein serine/threonine kinase activity (active unit: p-T210-PLK1) (EC 2.7.11.-)
Where:
  p-T216,S189,S274,S373-GORASP1:p-S37-GOLGA2:p-RAB1:GTP:p-T210-PLK1 = complex of p-S37-GOLGA2, p-RAB1:GTP, p-T210-PLK1, p-S189,T216,S274,S373-GORASP1
  p-S189,T216,S274,S373-GORASP1: with O-phospho-L-serine at 189, O-phospho-L-threonine at 216, O-phospho-L-serine at 274, O-phospho-L-serine at 373
PMID: 12839990, 11447294, 20937827, 15678101
Followed by: step 6

4. GOLGA2 phosphorylated by CDK1 is unable to promote fusion of ER to Golgi transport vesicles with cis-Golgi
USO1 (p115) protein, localizing to membranes of ER to Golgi transport vesicles, binds GOLGA2 (GM130), localizing to membranes of cis-Golgi cisternae. Binding of USO1 to GOLGA2 enables tethering of ER to Golgi transport vesicles to cis-Golgi cisternae, and is facilitated by a Ras-related GTPase RAB1. Fusion of ER to Golgi transport vesicles with cis-Golgi succeeds tethering and depends on STX5 (syntaxin-5). In mitosis, phosphorylation of GOLGA2 by cyclin B-activated CDK1 prevents USO1 docking. This results in cessation of ER to Golgi transport. Halting ER to Golgi transport increases the number of transport vesicles at the expense of Golgi cisternae, since transport vesicles keep budding from the ER but are unable to fuse with Golgi cisternae and deliver their content (Lowe et al. 1998, Seeman et al. 2000, Diao et al. 2008).
Reaction: ER to Golgi transport vesicle [ER to Golgi transport vesicle membrane] -> ER to Golgi transport vesicle fused with cis-Golgi [Golgi membrane]
Negative regulators: p-T216,S274,S373-GRASP65:p-S37-GM130:p-RAB1:GTP [Golgi membrane]
PMID: 10679020, 18167358, 9753325

5. MAPK3-3 or MAPK1 phosphorylate GORASP2
GORASP2 (GRASP55) localizes to the median region of Golgi, where it forms a complex with BLZF1 (Golgin 45) and RAB2A GTPase (Short et al. 2001). Similar to GORASP1, GORASP2 is involved in the maintenance of Golgi structure and positively regulates stacking of Golgi cisternae (Xiang and Wang 2010). In addition, GORASP2, probably through its association with RAB2A GTPase, regulates trafficking through the Golgi (Short et al. 2001). In G2 and mitotic prophase, GORASP2 is phosphorylated by MEK1/2 activated MAP kinases. Monophosphorylated MAPK3 (ERK1) isoform, MAPK3 3 i.e. ERK1b (known as ERK1c in rat), likely activated by a MEK1 isoform MEK1b (Shaul et al. 2009), as well as MAPK1 (ERK2) are implicated in GORASP2 phosphorylation during mitosis (Jesch et al. 2001, Colanzi et al. 2003, Shaul and Seger 2006, Feinstein and Linstedt 2007, Duran et al. 2008, Feinstein and Linstedt 2008). Threonine residues T222 and T225 were implicated as targets of MAPK mediated GORASP2 phosphorylation in studies that used directional mutagenesis (Jesch et al. 2001, Feinstein and Linstedt 2008). However both T222 and T225 were simultaneously mutated in these studies and their roles have not been individually investigated. Using mass spectroscopy, T225 but not T222 was identified as a GORASP2 residue phosphorylated by mitotic cytosol (Duran et al. 2008). T249 residue of GORASP2 was also phosphorylated by mitotic cytosol, but the involvement of ERKs in T249 phosphorylation has not been examined (Duran et al. 2008).
Reaction: GORASP2:BLZF1:RAB2A:GTP [Golgi membrane] + 2 ATP [cytosol] -> 2 ADP [cytosol] + p-T222,225-GORASP2:BLZF1:RAB2A:GTP [Golgi membrane]
Enzyme or catalyst: p-ERK1b/p-ERK2 homodimer [cytosol], protein serine/threonine kinase activity (EC 2.7.11.-)
Where:
  GORASP2:BLZF1:RAB2A:GTP = complex of GORASP2, BLZF1, RAB2A:GTP
  RAB2A:GTP = complex of RAB2A, GTP
  p-T222,225-GORASP2:BLZF1:RAB2A:GTP = complex of BLZF1, RAB2A:GTP, p-T222,T225-GORASP2
  p-T222,T225-GORASP2: with O-phospho-L-threonine at 225, O-phospho-L-threonine at 222
  p-ERK1b/p-ERK2 homodimer = any of p-Y204-ERK1b homodimer, p-T185,Y187 MAPK1 dimer
  p-Y204-ERK1b homodimer = complex of 2 p-Y204-MAPK3-3
  p-Y204-MAPK3-3: with O4'-phospho-L-tyrosine at 204
  p-T185,Y187 MAPK1 dimer = complex of 2 p-T185,Y187-MAPK1
  p-T185,Y187-MAPK1: with O-phospho-L-threonine at 185, O4'-phospho-L-tyrosine at 187
PMID: 12695496, 18434598, 11408587, 16533948, 20083603, 19651986, 11739401, 18385516, 17182854
Followed by: step 6

6. GORASP1 phosphorylated by PLK1 and GORASP2 phosphorylated by MAPK3-3/MAPK1 are unable to promote Golgi cisternae stacking
Adjacent cisternae of the Golgi apparatus are stacked and linked by tubules to from a Golgi ribbon (Nakamura et al. 2012). GORASP1 (GRASP65), a protein localizing to membranes of cis-Golgi cisternae, enables stacking by in trans dimerization/oligomerization through its PDZ domains (Tang et al. 2010). In mitosis, GORASP1 is phosphorylated by CDK1 and PLK1 (Preisinger et al. 2005). PLK1-mediated phosphorylation of GORASP1 prevents stacking of Golgi cisternae and contributes to unlinking and fragmentation of the Golgi apparatus, probably by interfering with GORASP1 oligomerization (Wang et al. 2003, Sengupta and Linstedt 2010). Similarly, GORASP2 (GRASP55), localized to median Golgi cisternae, promotes stacking by trans-oligomerization. Trans-oligomerization of GORASP2 is prevented by mitotic phosphorylation of GORASP2 downstream of MEK/ERK cascade, and contributes to the Golgi fragmentation in prophase (Xiang and Wang 2010).
Reaction: Golgi cisternae -> Stacked Golgi cisternae
Takes place in: Golgi membrane
Negative regulators: p-T216,S189,S274,S373-GORASP1:p-S37-GOLGA2:p-RAB1:GTP:p-T210-PLK1 | p-T222,225-GORASP2:BLZF1:RAB2A:GTP
PMID: 12839990, 22726585, 20083603, 20937827, 15678101, 20214750

Members (14): BLZF1, CCNB1, CCNB2, CDK1, GOLGA2, GORASP1, GORASP2, MAPK1, MAPK3, PLK1, RAB1A, RAB1B, RAB2A, USO1